ARC: pathway-derived functional interactions
Reactome functional interaction network. Organism: Homo sapiens.

ARC is functionally linked, without direction, to [same complex, shared input] DNM2, SH3GL3.